CADM4
Organism: Homo sapiens
Protein name: Cell adhesion molecule 4

Ligands in cell-cell communication lists:
CADM3 (Cell adhesion molecule 3): listed by CellChatDB v2, CellPhoneDB v5, ConnectomeDB2025, ICELLNET v2, NicheNet v1, NicheNet v2; CADM signalling; cell-cell contact; Adhesion by CADM; adhesion-adhesion; Cell adhesion; predicted; PMID 33397712, 33889941, 30131958
CADM2 (Cell adhesion molecule 2): listed by ConnectomeDB2025, NicheNet v2; PMID 30131958
PRRG4 (Transmembrane gamma-carboxyglutamic acid protein 4): listed by Cellinker (via LIANA), NicheNet v2
CADM1 (Cell adhesion molecule 1): listed by ConnectomeDB2025; PMID 30131958
CADM4 (Cell adhesion molecule 4): listed by ConnectomeDB2025; PMID 30131958
SDK2 (Protein sidekick-2): listed by NicheNet v2